Organism: Vibrio cholerae serotype O1 (strain ATCC 39315 / El Tor Inaba N16961)

Sub-pathway: 1-deoxy-D-xylulose 5-phosphate from D-glyceraldehyde 3-phosphate and pyruvate
Step 1 of 1: 1-deoxy-D-xylulose-5-phosphate synthase, gene dxs (VC_0889), UniProt Q9KTL3, EC 2.2.1.7
  D-glyceraldehyde 3-phosphate + pyruvate + H(+) = 1-deoxy-D-xylulose 5-phosphate + CO2 [RHEA:12605]
  Cofactors: Mg(2+), thiamine diphosphate
  Function: Catalyzes the acyloin condensation reaction between C atoms 2 and 3 of pyruvate and glyceraldehyde 3-phosphate to yield 1-deoxy-D-xylulose-5-phosphate (DXP).
  Evidence for the pathway: by sequence model

Pathway: 1-deoxy-D-xylulose 5-phosphate biosynthesis (metabolic intermediate biosynthesis) in Vibrio cholerae serotype O1 (strain ATCC 39315 / El Tor Inaba N16961).
